Technetium (99mTc) human albumin
KEGG drug group DG01192

Members:
* D08762  Technetium (99mTc) labelled macroaggregated human serum albumin  <JP>
* D06042  Technetium Tc 99m pentetate (USP)  <JP/US>
* D08759  Galactosyl human serum albumin diethylenetriamine pentaacetic acid technetium (99mTc)  <JP>

Comment:
* ATC code: V09GA04
